Eif2ak2 (eukaryotic translation initiation factor 2-alpha kinase 2)
Mus musculus, PhosphoSitePlus kinase-substrate dataset

Notation: residue and position, then seven residues on each side, with modifiable residues in lower case

Substrates (4):
- Eif2ak2 (eukaryotic translation initiation factor 2-alpha kinase 2): T414 SRtRRTGtLQYMSPE in Pkinase (in vivo)
- Eif2s1 (eukaryotic translation initiation factor 2, subunit 1 alpha): S52 MILLSELsRrrIRSI in S1 (in vivo and in vitro)
- Ilf3 (interleukin enhancer binding factor 3): T188 EKVLAGEtLsVNDPP in DZF (in vivo, human kinase); T315 RQQREDItQSAQHAL in DZF (in vivo, human kinase)
- Irs1 (insulin receptor substrate 1): S307 tEsITAtsPAsMVGG (in vivo, human kinase); S307 tEsITAtsPAsMVGG (in vivo and in vitro)
